Pathway: UMP biosynthesis via de novo pathway
Organism: Rhizobium meliloti (strain 1021) (Ensifer meliloti) (Sinorhizobium meliloti)

Class: Pyrimidine metabolism

Sub-pathway: (S)-dihydroorotate from bicarbonate
Step 1 of 3: Carbamoyl phosphate synthase small chain, gene carA (R02320), UniProt Q92N95, EC 6.3.5.5
  hydrogencarbonate + L-glutamine + 2 ATP + H2O = carbamoyl phosphate + L-glutamate + 2 ADP + phosphate + 2 H(+) [RHEA:18633]
  L-glutamine + H2O = L-glutamate + NH4(+) [RHEA:15889]
  Function: Small subunit of the glutamine-dependent carbamoyl phosphate synthetase (CPSase). CPSase catalyzes the formation of carbamoyl phosphate from the ammonia moiety of glutamine, carbonate, and phosphate donated by ATP, constituting the first step of 2 biosynthetic pathways, one leading to arginine and/or urea and the other to pyrimidine nucleotides. The small subunit (glutamine amidotransferase) binds and cleaves glutamine to supply the large subunit with the substrate ammonia.
  Evidence for the pathway: by sequence model
Step 1 of 3: Carbamoyl phosphate synthase large chain, gene carB (R01576), UniProt Q92PZ4, EC 6.3.4.16, 6.3.5.5
  hydrogencarbonate + L-glutamine + 2 ATP + H2O = carbamoyl phosphate + L-glutamate + 2 ADP + phosphate + 2 H(+) [RHEA:18633]
  hydrogencarbonate + NH4(+) + 2 ATP = carbamoyl phosphate + 2 ADP + phosphate + 2 H(+) [RHEA:18029]
  Cofactors: Mg(2+), Mn(2+)
  Function: Large subunit of the glutamine-dependent carbamoyl phosphate synthetase (CPSase). CPSase catalyzes the formation of carbamoyl phosphate from the ammonia moiety of glutamine, carbonate, and phosphate donated by ATP, constituting the first step of 2 biosynthetic pathways, one leading to arginine and/or urea and the other to pyrimidine nucleotides. The large subunit (synthetase) binds the substrates ammonia (free or transferred from glutamine from the small subunit), hydrogencarbonate and ATP and carries out an ATP-coupled ligase reaction, activating hydrogencarbonate by forming carboxy phosphate which reacts with ammonia to form carbamoyl phosphate.
  Evidence for the pathway: by sequence model
Step 2 of 3: Aspartate carbamoyltransferase catalytic subunit, gene pyrB (R01304), UniProt Q92QL5, EC 2.1.3.2
  carbamoyl phosphate + L-aspartate = N-carbamoyl-L-aspartate + phosphate + H(+) [RHEA:20013]
  Function: Catalyzes the condensation of carbamoyl phosphate and aspartate to form carbamoyl aspartate and inorganic phosphate, the committed step in the de novo pyrimidine nucleotide biosynthesis pathway.
  Evidence for the pathway: by sequence model
Step 3 of 3: Dihydroorotase, gene pyrC (R00480), UniProt Q92SC7, EC 3.5.2.3
  (S)-dihydroorotate + H2O = N-carbamoyl-L-aspartate + H(+) [RHEA:24296]
  Cofactors: Zn(2+)
  Function: Catalyzes the reversible cyclization of carbamoyl aspartate to dihydroorotate.
  Evidence for the pathway: by sequence model

Sub-pathway: orotate from (S)-dihydroorotate (quinone route)
Step 1 of 1: Dihydroorotate dehydrogenase (quinone), gene pyrD (R00549), UniProt Q92S77, EC 1.3.5.2
  (S)-dihydroorotate + a quinone = orotate + a quinol [RHEA:30187]
  Cofactors: FMN
  Location: Cell membrane; Peripheral membrane protein
  Function: Catalyzes the conversion of dihydroorotate to orotate with quinone as electron acceptor.
  Evidence for the pathway: by sequence model

Sub-pathway: UMP from orotate
Step 1 of 2: Orotate phosphoribosyltransferase, gene pyrE (R00481), UniProt Q92SC6, EC 2.4.2.10
  orotidine 5'-phosphate + diphosphate = orotate + 5-phospho-alpha-D-ribose 1-diphosphate [RHEA:10380]
  Cofactors: Mg(2+)
  Evidence for the pathway: by sequence model
Step 2 of 2: Orotidine 5'-phosphate decarboxylase, gene pyrF (R00332), UniProt Q92SN8, EC 4.1.1.23
  orotidine 5'-phosphate + H(+) = UMP + CO2 [RHEA:11596]
  Function: Catalyzes the decarboxylation of orotidine 5'-monophosphate (OMP) to uridine 5'-monophosphate (UMP).
  Evidence for the pathway: by sequence model
